Development of Quinoxaline 1, 4-Dioxides Resistance in Escherichia coli and Molecular Change under Resistance Selection
Development of Quinoxaline 1, 4-Dioxides Resistance in Escherichia coli and Molecular Change under Resistance Selection. Wentao Guo, et al. PLoS One. 2012;7(8):e43322. PMC3429478, F1

The primary drug (red triangle)-target (unknown target) interaction initiate a metabolic feedback dependent on tricarboxylic acid (TCA) cycle, stimulate the oxidation of NADH through the electron transport chain, promote superoxide (O2−) formation, damage the structure of Fe-S clusters, lead to the formation of hydroxyl radicals (OH−); and finally damage DNA, lipids or proteins and contributes to the cell death. The overexpressed genes found in our study (in the box and cycle) were involved into this process. The overexpression of some genes were induced in this drug-target cell death pathway (The dotted arrow), the others may inhibit the formation free radicals or prevent the damage by free radical (dotted line with a bar).

Text mining of the figure suggests these Homo sapiens genes: TG, FES, MT-TA
